Possible Homo sapiens genes, matched automatically to the figure's text: IDH1

Caption: The protein–protein interaction (PPI) network of the main DAPs involved in metabolic pathways. FAB1 (KAS2) enriches in the fatty acid biosynthesis and metabolism pathway. FRK3 (AT1G66430) and CYT1 participate in more than one sugar metabolic pathway. TPS7 and SPSA1 enrich in starch and sucrose metabolism. ASE2 participates in the purine metabolic pathway.
Paper: Proteomic Analysis of the Function of a Novel Cold-Regulated Multispanning Transmembrane Protein COR413-PM1 in Arabidopsis. Chen Su, et al. Int J Mol Sci. 2018 Sep;19(9):2572. PMC6165019, F11
Pathway figure: The protein–protein interaction (PPI) network of the main DAPs involved in metabolic pathways
